Lipoprotein biosynthesis (signal peptide cleavage) in Buchnera aphidicola subsp. Acyrthosiphon pisum (strain Tuc7)

Class: Protein modification

Member: Lipoprotein signal peptidase, gene lspA (BUAPTUC7_147), UniProt B8D753, EC 3.4.23.36
  Release of signal peptides from bacterial membrane prolipoproteins. Hydrolyzes -Xaa-Yaa-Zaa-|-(S,diacylglyceryl)Cys-, in which Xaa is hydrophobic (preferably Leu), and Yaa (Ala or Ser) and Zaa (Gly or Ala) have small, neutral side chains.
  Location: Cell inner membrane; Multi-pass membrane protein
  Evidence for the pathway: by sequence model
